1,6-anhydro-N-acetylmuramate degradation in Pseudomonas syringae pv. tomato (strain ATCC BAA-871 / DC3000)

Class: Amino-sugar metabolism

Member: Anhydro-N-acetylmuramic acid kinase, gene anmK (PSPTO_0606), UniProt Q889Z1, EC 2.7.1.170
  1,6-anhydro-N-acetyl-beta-muramate + ATP + H2O = N-acetyl-D-muramate 6-phosphate + ADP + H(+) [RHEA:24952]
  Evidence for the pathway: by sequence model
